MNXR195734: Nonane-4,6-dione acylhydrolase

Reaction: Nonane-4,6-dione (MNXM1369662) + H2O (WATER) = H(+) (MNXM1) + butanoate (MNXM458) + pentan-2-one (MNXM4768)
Mass and charge balanced.
Compounds:
- Nonane-4,6-dione (MNXM1369662; seedM:cpd01612), C9H16O2, charge 0, SMILES CCCC(=O)C=C(O)CCC
- H2O (WATER; mnx:WATER), H2O, charge 0, SMILES [H]O[H]
- H(+) (MNXM1; mnx:PROTON), H, charge 1, SMILES [H+]
- butanoate (MNXM458; chebi:17968), C4H7O2, charge -1, SMILES CCCC(=O)[O-]
- pentan-2-one (MNXM4768; chebi:16472), C5H10O, charge 0, SMILES CCCC(C)=O
EC numbers: 3.7.1.7 (beta-diketone hydrolase)

The same reaction in each source database:
- ModelSEED rxn02683 (Nonane-4,6-dione acylhydrolase; R03781; beta-diketone hydrolase; nonane-4,6-dione acylhydrolase; oxidized PVA hydrolase): H2O + Nonane-4,6-dione = H+ + Butyrate + 2-Pentanone
